CCL3 (chemokine (C-C motif) ligand 3)
Signalling relations curated in SPIKE. Organism: Homo sapiens.

Upstream: ISGF3 activates (+) CCL3 by transcription regulation [Dai 2006, PMID 16628196]
Upstream: NFkB activates (+) CCL3 by transcription regulation [Grove 1993, PMID 8355682]
Upstream: FOXL2 activates (+) CCL3 by transcription regulation [Batista 2007, PMID 17360647]
Upstream: CO inhibits (-) CCL3 [Bilban 2008, PMID 18034222]
Interacts with: SRGN (IP) [PMID 16713569]